A KEGG ortholog group

Reactions catalysed
* trans,trans-Farnesyl diphosphate <=> beta-Farnesene + Diphosphate (R08695)

Pathways
* Sesquiterpenoid and triterpenoid biosynthesis (map00909)
* Biosynthesis of secondary metabolites (map01110)

Functional classification
* Enzymes > 4. Lyases > 4.2  Carbon-oxygen lyases > 4.2.3  Acting on phosphates > 4.2.3.47  beta-farnesene synthase
* Enzymes > 4. Lyases > 4.2  Carbon-oxygen lyases > 4.2.3  Acting on phosphates > 4.2.3.81  exo-alpha-bergamotene synthase

This ortholog is beta-farnesene/exo-alpha-bergamotene synthase.
KEGG ortholog K14174
Symbol: TPS10
EC: 4.2.3.47, 4.2.3.81

References
* Crock J et al. Isolation and bacterial expression of a sesquiterpene synthase cDNA clone from peppermint (Mentha x piperita, L.) that produces the aphid alarm pheromone (E)-beta-farnesene. Proc Natl Acad Sci U S A 94:12833-8 (1997) PMID:9371761
* Kollner TG et al. Molecular and biochemical evolution of maize terpene synthase 10, an enzyme of indirect defense. Phytochemistry 70:1139-45 (2009) doi:10.1016/j.phytochem.2009.06.011
* Schnee C et al. The products of a single maize sesquiterpene synthase form a volatile defense signal that attracts natural enemies of maize herbivores. Proc Natl Acad Sci U S A 103:1129-34 (2006) doi:10.1073/pnas.0508027103
